Organism: Escherichia coli K-12
Assembly: Heterotetramer

Components:
- sufC (Probable ATP-dependent transporter SufC, UniProt P77499), 2 copies
- sufB (Iron-sulfur cluster assembly protein SufB, UniProt P77522), 1 copy
- sufD (Iron-sulfur cluster assembly protein SufD, UniProt P77689), 1 copy

PDB structures: 5AWG, 5AWF
Evidence: physical interaction evidence used in manual assertion (ECO:0000353); intact:EBI-8845643
References: PMID 26472926, PMID 20857974, PMID 12941942

Complex: sufBCD complex
Complex Portal accession: CPX-2123
Also called: SufB-SufC-SufD complex; SufBCD tetramer

Scaffold complex that assembles an Fe-S cluster. The sufB protomer of the sufBCD complex accepts the atomic sulfur from the sulfur transfer protein SufE (CPX-2125) and incorporates it into an [4Fe-4S] cluster. sufBCD further transfers the Fe-S cluster to the carrier protein sufA (CPX-2142). sufBCD is a component of the sufABCDSE operon, which is activated and required under specific conditions such as oxidative stress and iron limitation. The sufBCD complex is a putative ATP-binding cassette (ABC) complex, inferred by its structural similarity with ABC transporters. sufC has been shown to be an ATPase whose activity is enhanced by the presence of sufB and sufD (PMID:20857974). Under aerobic conditions FADH2 is oxidised to FAD and dissociates from sufBCD.

Properties: MW = 160 kD.Upon binding of ATP, sufC forms a head to tail dimer, exposing the Fe-S cluster binding site between the sufB and sufD interface to the surface. The nascent Fe-S cluster is built and transferred and ATP is hydrolyzed, restoring the sufBCD complex to its resting state.

Gene Ontology: iron-sulfur cluster assembly complex (GO:1990229); ATPase activity (GO:0016887); FADH2 binding (GO:0071950); iron-sulfur cluster assembly (GO:0016226); iron ion binding (GO:0005506)